Organism: Halobacterium salinarum (strain ATCC 700922 / JCM 11081 / NRC-1) (Halobacterium halobium)

Sub-pathway: acetate and pyruvate from L-glutamate
Step 1 of 4: Glutamate mutase epsilon subunit, gene glmE (VNG_2288G), UniProt Q9HN20, EC 5.4.99.1
  (2S,3S)-3-methyl-L-aspartate = L-glutamate [RHEA:12857]
  Cofactors: adenosylcob(III)alamin
  Evidence for the pathway: by sequence model
Step 1 of 4: Glutamate mutase sigma subunit, gene glmS (VNG_2286G), UniProt Q9HN21, EC 5.4.99.1
  (2S,3S)-3-methyl-L-aspartate = L-glutamate [RHEA:12857]
  Cofactors: adenosylcob(III)alamin
  Evidence for the pathway: by sequence model

Pathway: L-glutamate degradation via mesaconate pathway (amino-acid degradation) in Halobacterium salinarum (strain ATCC 700922 / JCM 11081 / NRC-1) (Halobacterium halobium).
